Candidate Homo sapiens genes, from OCR of the figure and alias matching: STING1, NFKB1, IL1A, IL1B, TNF, CGAS

Caption: NF-κB is activated into the nucleus, regulates the release of inflammatory factors such as TNF-α and IL-1β, and causes changes in DNA conformation, thus initiating the innate immune response. NF-κB can also induce nucleosome remodeling, in which cGAS is released from nucleosome isolation, allowing it to function in response to dsDNA, thereby activating the CGAS-STING signaling pathway
Paper: Exploring the pathogenesis of MAFLD from an immunological perspective: from the perspective of the cGAS/STING/NF-κB signaling pathway. Ruiyuan Tian, et al. Front Immunol. 2025;16(NA). PMC12515839, F5
Pathway figure: NFKB is activated into the nucleus, regulates the release of inflammatory factors such as TNFA and IL-1B, and causes changes in DNA conformation, thus initiating the innate immune response
